Relations of Homo sapiens TRMT10A in Comparative Toxicogenomics Database, through Pathway Commons

TRMT10A is affected by (-)-epigallocatechin 3-gallate [PMID 22079256]; Resveratrol [PMID 23557933]; acrolein [PMID 32845096]; acrylamide [PMID 32763439]; benzo[a]pyrene [PMID 27901495, 32234424]; benzo[a]pyrene diol epoxide I [PMID 26238291]; butanal [PMID 26079696]; cisplatin [PMID 27392435]; coumestrol [PMID 19167446]; dicrotophos [PMID 28302478]; doxorubicin [PMID 29803840]; gallic acid [PMID 34408198]; hydrogen peroxide [PMID 18951874]; methylarsonous acid [PMID 23487506]; naphthoquinone [PMID 23811387]; nitrogen dioxide [PMID 28843141]; ozone [PMID 32845096]; potassium chromate [PMID 22079256]; propanal [PMID 26079696]; sunitinib [PMID 31533062]; theophylline [PMID 18951874]; thimerosal [PMID 27188386]; urethane [PMID 28818685]; valproic acid [PMID 24935251, 25979313, 28001369].